Curated chemical-gene interactions, Comparative Toxicogenomics Database
Organism: Rattus norvegicus

Interactions in context:
- the compound inhibits the reaction [Iodocyanopindolol binds to ADRB1 protein] (PMID 8096834)

Effects on cell and tissue processes:
- the compound results in increased gluconeogenesis, in Liver (PMID 165683)
- the compound results in increased glycogen catabolic process, in Liver (PMID 165683)

Compound: soterenol (MeSH C100252)
